Pathway figure: Biosynthetic pathway for protopanaxadiol (PPD) production in metabolically engineered S
Paper: Rerouting of NADPH synthetic pathways for increased protopanaxadiol production in Saccharomyces cerevisiae. Jae-Eung Kim, et al. Sci Rep. 2018;8:15820. PMC6202386, F1
Possible Homo sapiens genes, matched automatically to the figure's text: IDI1, PLPP1, VANGL2, FDFT1, MSX2, CTSC, KCNH2, CUZD1, DECR1, PTGDS, HPGDS, GLUD2, GPD2, GLUD1

Caption: Biosynthetic pathway for protopanaxadiol (PPD) production in metabolically engineered S. cerevisiae. Exogenous plant genes, PgDS, PgPPDS, and AtCPR1, were introduced to construct the biosynthetic pathway for PPD synthesis. The native yeast pathways for farnesol (FOH) production by LPP1 and DPP1 were deleted with the overexpression of tHMG1 and ERG20 for enhancement of the precursor supply. Genetic targets identified for improvement of NADPH availability were manipulated to increase the production of PPD. Single arrows represent one-step enzymatic conversions, while triple arrows represent multiple reactions. Bold arrows represent overexpressed genes. Dashed arrows represent deleted reactions.
